A drug group

Class:
- Neuropsychiatric agent
- DG01491  Muscarinic cholinergic receptor antagonist
- Gastrointestinal agent
- DG01975  Agents for peptic ulcer

This drug group is Piperidolate.
KEGG drug group DG00034

Members:
- D08382  Piperidolate (INN)
- D01165  Piperidolate hydrochloride (JAN)  <JP>

Comment:
- ATC code: A03AA30
